Class: enzyme

Members:
ribosomal protein S6 kinase B1: RPS6KB1 (ribosomal protein S6 kinase B1)
ribosomal protein S6 kinase B2: RPS6KB2 (ribosomal protein S6 kinase B2)

Target family: p70 subfamily